MNXR168677: fatty acid amide hydrolase

Reaction: ethanolamine (MNXM218) + dodecanoate (MNXM402) = N-dodecanoylethanolamine (MNXM59819) + H2O (WATER)
Mass and charge balanced.
Compounds:
- ethanolamine (MNXM218; chebi:57603), C2H8NO, charge 1, SMILES [NH3+]CCO
- dodecanoate (MNXM402; chebi:18262), C12H23O2, charge -1, SMILES CCCCCCCCCCCC(=O)[O-]
- N-dodecanoylethanolamine (MNXM59819; chebi:85263), C14H29NO2, charge 0, SMILES CCCCCCCCCCCC(=O)NCCO
- H2O (WATER; mnx:WATER), H2O, charge 0, SMILES [H]O[H]
EC numbers: 3.5.1.99 (fatty acid amide hydrolase)

The same reaction in each source database:
- Rhea 45456: N-dodecanoylethanolamine + H2O = dodecanoate + ethanolamine
- SABIO-RK 15174: H2O + Dodecanoyl ethanolamide = Ethanolamine + Dodecanoate
